Pathway figure: TTFields induces cell death, permeability and immune modulation
Paper: The schemes, mechanisms and molecular pathway changes of Tumor Treating Fields (TTFields) alone or in combination with radiotherapy and chemotherapy. Guilong Tanzhu, et al. Cell Death Discov. 2022;8:416. PMC9553876, F3
Automatic matches of the figure's words to Mus musculus gene names (unchecked): Xcl1, cri, Ifng

Caption: The classical effect of TTFields is mitosis inhibitions and formation of apocyte. A TTFields induces various mode of tumor cell death, including apoptosis, autophagy, pyroptosis, immunogenic death, necrosis, necroptosis, and cell cycle arrest. Meanwhile, TTFields affects the integrity of membrane and the blood-brain barrier, increasing permeability of tumor cell. B TTFields induces activation of dendritic cell, RAW264.7. In addition, TTFields leads to T cell infiltration and CD45 + leukocyte enrichment. Meanwhile, T1IRG-expressing monocyte, NK cell and immune checkpoints are elevated after TTFields treatment.
